Left side:
- (6Z)-dodecenoyl-CoA [(6Z)-dodecenoyl-CoA(4−)]: CHEBI:233834; formula C33H52N7O17P3S, charge -4; SMILES CCCCC/C=C\CCCCC(=O)SCCNC(=O)CCNC(=O)[C@H](O)C(C)(C)COP(=O)([O-])OP(=O)([O-])OC[C@H]1O[C@@H](n2cnc3c(N)ncnc32)[C@H](O)[C@@H]1OP(=O)([O-])[O-]
- oxidized [electron-transfer flavoprotein]: GENERIC:10685; reactive part FAD (CHEBI:57692)
- H(+) [hydron]: CHEBI:15378; formula H, charge 1; SMILES [H+]
Right side:
- (2E,6Z)-dodecadienoyl-CoA [(2E,6Z)-dodecadienoyl-CoA(4−)]: CHEBI:233835; formula C33H50N7O17P3S, charge -4; SMILES CCCCC/C=C\CC/C=C/C(=O)SCCNC(=O)CCNC(=O)[C@H](O)C(C)(C)COP(=O)([O-])OP(=O)([O-])OC[C@H]1O[C@@H](n2cnc3c(N)ncnc32)[C@H](O)[C@@H]1OP(=O)([O-])[O-]
- reduced [electron-transfer flavoprotein]: GENERIC:10686; reactive part FADH2 (CHEBI:58307)
Reaction SMILES (left to right): CCCCC/C=C\CCCCC(=O)SCCNC(=O)CCNC(=O)[C@H](O)C(C)(C)COP(=O)([O-])OP(=O)([O-])OC[C@H]1O[C@@H](N2C=NC3=C2N=CN=C3N)[C@H](O)[C@@H]1OP(=O)([O-])[O-].CC1=CC2=C(C=C1C)N(C[C@H](O)[C@H](O)[C@H](O)COP(=O)([O-])OP(=O)([O-])OC[C@H]1O[C@@H](N3C=NC4=C3N=CN=C4N)[C@H](O)[C@@H]1O)C1=NC(=O)[N-]C(=O)C1=N2.[H+]>>CCCCC/C=C\CC/C=C/C(=O)SCCNC(=O)CCNC(=O)[C@H](O)C(C)(C)COP(=O)([O-])OP(=O)([O-])OC[C@H]1O[C@@H](N2C=NC3=C2N=CN=C3N)[C@H](O)[C@@H]1OP(=O)([O-])[O-].CC1=CC2=C(C=C1C)N(C[C@H](O)[C@H](O)[C@H](O)COP(=O)([O-])OP(=O)([O-])OC[C@H]1O[C@@H](N3C=NC4=C3N=CN=C4N)[C@H](O)[C@@H]1O)C1=C(N2)C(=O)NC(=O)N1
Status: preliminary, chemically balanced.

Enzymes curated in Swiss-Prot (13 proteins, 6 organisms):
- Bos taurus (Bovine): ACADVL, Very long-chain specific acyl-CoA dehydrogenase, mitochondrial (P48818; physiological direction left-to-right; by similarity)
- Homo sapiens (Human): ACADL, Long-chain specific acyl-CoA dehydrogenase, mitochondrial (P28330; physiological direction left-to-right; curator inference; PMID:17564966); ACADVL, Very long-chain acyl-CoA dehydrogenase, mitochondrial (P49748; physiological direction left-to-right; curator inference; PMID:17564966); ACAD9, Complex I assembly factor ACAD9, mitochondrial (Q9H845; physiological direction left-to-right; curator inference; PMID:16020546, PMID:17564966)
- Macaca fascicularis (Crab-eating macaque) (Cynomolgus monkey): ACADL, Long-chain specific acyl-CoA dehydrogenase, mitochondrial (Q60HI0; physiological direction left-to-right; by similarity); ACADVL, Very long-chain specific acyl-CoA dehydrogenase, mitochondrial (Q8HXY7; physiological direction left-to-right; by similarity)
- Mus musculus (Mouse): Acadvl, Very long-chain specific acyl-CoA dehydrogenase, mitochondrial (P50544; physiological direction left-to-right; by similarity); Acadl, Long-chain specific acyl-CoA dehydrogenase, mitochondrial (P51174; physiological direction left-to-right; by similarity); Acad9, Complex I assembly factor ACAD9, mitochondrial (Q8JZN5; physiological direction left-to-right; by similarity)
- Rattus norvegicus (Rat): Acad9, Complex I assembly factor ACAD9, mitochondrial (B1WC61; physiological direction left-to-right; by similarity); Acadl, Long-chain specific acyl-CoA dehydrogenase, mitochondrial (P15650; physiological direction left-to-right; by similarity); Acadvl, Very long-chain specific acyl-CoA dehydrogenase, mitochondrial (P45953; physiological direction left-to-right; by similarity)
- Sus scrofa (Pig): ACADL, Long-chain specific acyl-CoA dehydrogenase, mitochondrial (P79274; physiological direction left-to-right; by similarity)

Literature: PMID:26474213

These participants make up RHEA:84471: (6Z)-dodecenoyl-CoA + oxidized [electron-transfer flavoprotein] + H(+) = (2E,6Z)-dodecadienoyl-CoA + reduced [electron-transfer flavoprotein]
Gene Ontology function: GO:0070991 medium-chain fatty acyl-CoA dehydrogenase activity
Comment: Inferred from experimental evidence in parent RHEA:14477.
Specific form of: a medium-chain 2,3-saturated fatty acyl-CoA + oxidized [electron-transfer flavoprotein] + H(+) = a medium-chain (2E)-enoyl-CoA + reduced [electron-transfer flavoprotein] (RHEA:14477)
